# staurosporine
Type: chemical
Organism: Homo sapiens
Identifier: CHEBI:15738

Targets:
staurosporine (chemical) down-regulates the activity of PRKCH by chemical inhibition. PMID 22037378